Quaternium-15 Drug Metabolism (SMP0130598, PW132266)

Organism: Homo sapiens
Category: Metabolite Pathway / Metabolic

Proteins
Solute carrier organic anion transporter family member 1B1 (SLCO1B1, Q9Y6L6)

Compounds and other labels in the diagram
Liver

Summary
Quaternium-15 is a drug that is not metabolized by the human body as determined by current research and biotransformer analysis. Quaternium-15 passes through the liver and is then excreted from the body mainly through the kidney.

References
PMID 29126136, PMID 10358072, PMID 10601278, PMID 10644574